Menaquinone biosynthesis in Cronobacter sakazakii (strain ATCC BAA-894) (Enterobacter sakazakii)

Class: Quinol/quinone metabolism

Member: 2-succinyl-5-enolpyruvyl-6-hydroxy-3-cyclohexene-1-carboxylate synthase, gene menD (ESA_00949), UniProt A7MHU4, EC 2.2.1.9
  isochorismate + 2-oxoglutarate + H(+) = 5-enolpyruvoyl-6-hydroxy-2-succinyl-cyclohex-3-ene-1-carboxylate + CO2 [RHEA:25593]
  Cofactors: Mg(2+), Mn(2+), thiamine diphosphate
  Function: Catalyzes the thiamine diphosphate-dependent decarboxylation of 2-oxoglutarate and the subsequent addition of the resulting succinic semialdehyde-thiamine pyrophosphate anion to isochorismate to yield 2-succinyl-5-enolpyruvyl-6-hydroxy-3-cyclohexene-1-carboxylate (SEPHCHC).
  Evidence for the pathway: by sequence model
Member: 2-succinyl-6-hydroxy-2,4-cyclohexadiene-1-carboxylate synthase, gene menH (ESA_00950), UniProt A7MHU5, EC 4.2.99.20
  5-enolpyruvoyl-6-hydroxy-2-succinyl-cyclohex-3-ene-1-carboxylate = (1R,6R)-6-hydroxy-2-succinyl-cyclohexa-2,4-diene-1-carboxylate + pyruvate [RHEA:25597]
  Evidence for the pathway: by sequence model

Sub-pathway: menaquinol from 1,4-dihydroxy-2-naphthoate
Step 2 of 2: Ubiquinone/menaquinone biosynthesis C-methyltransferase UbiE, gene ubiE (ESA_03727), UniProt A7MQL7, EC 2.1.1.163, 2.1.1.201
  a 2-demethylmenaquinol + S-adenosyl-L-methionine = a menaquinol + S-adenosyl-L-homocysteine + H(+) [RHEA:42640]
  a 2-methoxy-6-(all-trans-polyprenyl)benzene-1,4-diol + S-adenosyl-L-methionine = a 5-methoxy-2-methyl-3-(all-trans-polyprenyl)benzene-1,4-diol + S-adenosyl-L-homocysteine + H(+) [RHEA:28286]
  Evidence for the pathway: by sequence model
